Curated chemical-gene interactions, Comparative Toxicogenomics Database (part 5 of 7)
Organism: Homo sapiens

- BIRC5 inhibits the reaction [the compound results in increased apoptotic process], in Mammary Glands, Human, Cell Line, Tumor (PMID 18815881)
- bisphenol A inhibits the reaction [the compound results in decreased apoptotic process], in Mammary Glands, Human, Cell Line, Tumor (PMID 30467747)
- bisphenol A inhibits the reaction [the compound results in increased apoptotic process], in MCF-7 Cells (PMID 30467747)
- BST2 mutant form promotes the reaction [the compound results in increased apoptotic process], in Breast, Tumor Cells, Cultured (PMID 23840623)
- Estradiol inhibits the reaction [the compound results in increased apoptotic process], in Ovary, Epithelial Cells, Tumor Cells, Cultured (PMID 11356682)
- [IFNB1 protein co-treated with the compound] results in increased apoptotic process, in Ovary, Cell Line, Tumor (PMID 10771088)
- [IFNB1 protein co-treated with the compound] results in increased apoptotic process, in Mammary Glands, Human, Cell Line, Tumor (PMID 10771088)
- Lovastatin promotes the reaction [the compound results in increased apoptotic process], in Mammary Glands, Human, Cell Line, Tumor (PMID 18815881)
- [[methylselenic acid co-treated with the compound] results in increased cleavage of CASP8 protein] which results in increased apoptotic process, in Mammary Glands, Human, Cell Line, Tumor (PMID 18790785)
- [[methylselenic acid co-treated with the compound] results in increased cleavage of CASP9 protein] which results in increased apoptotic process, in Mammary Glands, Human, Cell Line, Tumor (PMID 18790785)
- MK-886 inhibits the reaction [the compound results in increased apoptotic process], in K562 Cells (PMID 9742967)
- Nitroprusside promotes the reaction [the compound results in increased apoptotic process], in K562 Cells (PMID 9742967)
- pyrazolanthrone inhibits the reaction [[the compound co-treated with TNFSF10 protein] results in increased apoptotic process], in Mammary Glands, Human, Cell Line, Tumor (PMID 17767197)
- Resveratrol promotes the reaction [the compound results in increased apoptotic process], in Breast, Tumor Cells, Cultured (PMID 23840623)
- Salicylates promotes the reaction [the compound results in increased apoptotic process], in Neuroglia, Cell Line, Tumor (PMID 15604281)
- the compound affects apoptotic process, in MCF-7 Cells, Stem Cells (PMID 39561883)
- the compound affects the reaction [Quercetin affects apoptotic process], in MCF-7 Cells (PMID 32530119)
- the compound analog results in increased apoptotic process, in Mammary Glands, Human, Epithelial Cells, Cell Line (PMID 14990993)
- [the compound co-treated with AG 1879] results in increased apoptotic process, in Mammary Glands, Human, Cell Line, Tumor (PMID 17186241)
- [the compound co-treated with EGF protein] results in increased apoptotic process, in Cell Line, Tumor (PMID 14649542)
- [the compound co-treated with FTI 277] results in increased apoptotic process, in Mammary Glands, Human, Cell Line, Tumor (PMID 12611458)
- [the compound co-treated with methylselenic acid] results in increased apoptotic process, in Mammary Glands, Human, Cell Line, Tumor (PMID 18790785)
- [the compound co-treated with naringenin] results in increased apoptotic process, in MCF-7 Cells (PMID 30153467)
- [the compound co-treated with TNFSF10 protein] results in increased apoptotic process, in Mammary Glands, Human, Cell Line, Tumor (PMID 17767197)
- [the compound co-treated with usnic acid] results in increased apoptotic process, in Mammary Glands, Human, Cell Line (PMID 30980508)
- the compound promotes the reaction [methylselenic acid results in increased apoptotic process], in Mammary Glands, Human, Cell Line, Tumor (PMID 18790785)
- the compound promotes the reaction [Nelfinavir results in increased apoptotic process], in Breast, Cell Line, Tumor (PMID 20594311)
- the compound promotes the reaction [Resveratrol results in increased apoptotic process], in Breast, Tumor Cells, Cultured (PMID 23840623)
- the compound results in decreased apoptotic process, in Mammary Glands, Human, Cell Line, Tumor (PMID 30467747)
- the compound results in increased apoptotic process, in Myeloid Cells, Cell Line, Tumor (PMID 16497877)
- the compound results in increased apoptotic process, in Neuroglia, Cell Line, Tumor (PMID 15604281, 9329022)
- the compound results in increased apoptotic process, in K562 Cells (PMID 9742967)
- the compound results in increased apoptotic process, in Mammary Glands, Human (PMID 10785588)
- the compound results in increased apoptotic process, in Ovary, Epithelial Cells, Tumor Cells, Cultured (PMID 11356682)
- the compound results in increased apoptotic process, in Mammary Glands, Human, Cell Line, Tumor (PMID 12611458, 12721755, 17011908)
- the compound results in increased apoptotic process, in Mammary Glands, Human, Tumor Cells, Cultured (PMID 12810152)
- the compound results in increased apoptotic process, in Mammary Glands, Human, Epithelial Cells, Cell Line (PMID 14990993)
- the compound results in increased apoptotic process, in Hep G2 Cells (PMID 19931998)
- the compound results in increased apoptotic process, in Ovary, Cell Line, Tumor (PMID 9888466)
- the compound results in increased apoptotic process, in Jurkat Cells (PMID 9888466)
- the compound results in increased apoptotic process, in Breast, Tumor Cells, Cultured (PMID 23840623)
- the compound results in increased apoptotic process, in MCF-7 Cells (PMID 25301941, 30153467, 30467747)
- the compound results in increased apoptotic process, in Endometrium, Cell Line, Tumor (PMID 34463000)
- the compound results in increased apoptotic process, in Breast, Cells, Cultured (PMID 27163517)
- [the compound results in increased apoptotic process] which results in increased expression of CASP3 protein, in Breast, Cells, Cultured (PMID 27163517)
- [the compound results in increased autophagy] which results in decreased apoptotic process, in Mammary Glands, Human, Cell Line, Tumor (PMID 18172760)
- TXNRD1 protein promotes the reaction [[IFNB1 protein co-treated with the compound] results in increased apoptotic process], in Mammary Glands, Human, Cell Line, Tumor (PMID 10771088)
- usnic acid promotes the reaction [the compound results in increased apoptotic process], in MCF-7 Cells (PMID 30980508)
- the compound promotes the reaction [Nelfinavir results in increased autophagy], in Breast, Cell Line, Tumor (PMID 20594311)
- the compound results in increased autophagy, in Mammary Glands, Human, Cell Line, Tumor (PMID 18172760, 21233418)
- alpha-Tocopherol inhibits the reaction [the compound results in increased calcium-mediated signaling], in Mammary Glands, Human, Cell Line, Tumor (PMID 17011908)
- the compound inhibits the reaction [Glucose inhibits the reaction [[KCNMA1 protein binds to KCNMB1 protein] which results in increased calcium-mediated signaling]], in HEK293 Cells (PMID 21413024)
- the compound results in increased calcium-mediated signaling, in Neuroglia, Cell Line, Tumor (PMID 11034078, 15604281)
- the compound results in increased calcium-mediated signaling, in Mammary Glands, Human, Cell Line, Tumor (PMID 11034078, 17011908)
- [the compound results in increased susceptibility to Purinergic Agents] which results in increased calcium-mediated signaling, in Neuroglia, Cell Line, Tumor (PMID 11034078)
- Pertussis Toxin inhibits the reaction [[[the compound binds to CNR2 protein] which affects cAMP metabolic process] which results in increased abundance of Cyclic AMP], in COS Cells, Intracellular Space (PMID 27936172)
- [the compound binds to CNR2 protein] which affects cAMP metabolic process, in COS Cells, Intracellular Space (PMID 27936172)
- [[the compound binds to CNR2 protein] which affects cAMP metabolic process] which results in increased abundance of Cyclic AMP, in COS Cells, Intracellular Space (PMID 27936172)
- the compound inhibits the reaction [[[3-(2-hydroxy-4-(1,1-dimethylheptyl)phenyl)-4-(3-hydroxypropyl)cyclohexanol binds to CNR1 protein] which affects cAMP metabolic process] which results in decreased abundance of Cyclic AMP], in COS Cells, Intracellular Space (PMID 27936172)
- the compound inhibits the reaction [[[3-(2-hydroxy-4-(1,1-dimethylheptyl)phenyl)-4-(3-hydroxypropyl)cyclohexanol binds to CNR2 protein] which affects cAMP metabolic process] which results in decreased abundance of Cyclic AMP], in COS Cells, Intracellular Space (PMID 27936172)
- the compound inhibits the reaction [bisphenol A results in decreased cell-abiotic substrate adhesion], in Podocytes, Cell Line, Transformed (PMID 33024228)
- the compound affects the reaction [Quercetin affects cell chemotaxis], in MCF-7 Cells (PMID 32530119)
- the compound results in decreased cell chemotaxis, in MCF-7 Cells (PMID 32530119)
- 2-(2-amino-3-methoxyphenyl)-4H-1-benzopyran-4-one inhibits the reaction [the compound results in decreased cell cycle], in Ovary, Cell Line, Tumor (PMID 14645110)
- [Lapatinib co-treated with the compound] results in decreased cell cycle, in Mammary Glands, Human, Cell Line, Tumor (PMID 15665275)
- Nitroprusside inhibits the reaction [the compound affects cell cycle], in Mammary Glands, Human, Cell Line, Tumor (PMID 20225760)
- the compound affects cell cycle, in Mammary Glands, Human, Cell Line, Tumor (PMID 20225760)
- [the compound co-treated with tipifarnib] results in decreased cell cycle, in Mammary Glands, Human, Cell Line, Tumor (PMID 17876043)
- [the compound co-treated with Vinblastine] results in decreased cell cycle, in Prostate, Cell Line, Tumor (PMID 7753712)
- the compound promotes the reaction [AG 1879 results in decreased cell cycle], in Mammary Glands, Human, Cell Line, Tumor (PMID 17186241)
- the compound results in decreased cell cycle, in Mammary Glands, Human, Cell Line, Tumor (PMID 17767197)
- the compound results in decreased cell cycle, in Mammary Glands, Human, Tumor Cells, Cultured (PMID 16450001)
- the compound results in decreased cell cycle, in Ovary, Cell Line, Tumor (PMID 14645110)
- 2-(2-amino-3-methoxyphenyl)-4H-1-benzopyran-4-one inhibits the reaction [the compound results in increased cell death], in Ovary, Cell Line, Tumor (PMID 14645110)
- BCAR1 protein modified form inhibits the reaction [the compound results in increased cell death], in Mammary Glands, Human, Cell Line, Tumor (PMID 19330798)
- FADD protein promotes the reaction [the compound results in increased cell death], in Mammary Glands, Human, Tumor Cells, Cultured (PMID 16450001)
- MAP2K7 protein promotes the reaction [the compound results in increased cell death], in Mammary Glands, Human, Tumor Cells, Cultured (PMID 16450001)
- SB 203580 inhibits the reaction [the compound results in increased cell death], in Ovary, Cell Line, Tumor (PMID 14645110)
- [the compound co-treated with Vinblastine] results in increased cell death, in Prostate, Cell Line, Tumor (PMID 7753712)
- the compound inhibits the reaction [Estradiol inhibits the reaction [APP protein modified form results in increased cell death]], in Cerebellar Cortex, Neurons, Cells, Cultured (PMID 15190103)
- the compound promotes the reaction [Arsenic Trioxide results in increased cell death], in Myeloid Cells, Cell Line, Tumor (PMID 16497877)
- the compound promotes the reaction [Vincristine results in increased cell death], in Myeloid Cells, Cell Line, Tumor (PMID 16497877)
- the compound results in increased cell death, in Colon, Cell Line, Tumor (PMID 12894523)
- the compound results in increased cell death, in HL-60 Cells (PMID 18167132)
- the compound results in increased cell death, in Jurkat Cells (PMID 18167132)
- the compound results in increased cell death, in Mammary Glands, Human, Tumor Cells, Cultured (PMID 16450001)
- the compound results in increased cell death, in Mammary Glands, Human, Cell Line, Tumor (PMID 19330798)
- the compound results in increased cell death, in Ovary, Cell Line, Tumor (PMID 14645110)
- the compound results in increased cell death, in MCF-7 Cells (PMID 28322778)
- [the compound co-treated with naringenin] results in decreased cell growth, in MCF-7 Cells (PMID 30153467)
- the compound results in decreased cell growth, in MCF-7 Cells (PMID 30153467)
- BECN1 mutant form inhibits the reaction [the compound results in decreased cell population proliferation], in MCF-7 Cells (PMID 25301941)
- [Carmustine co-treated with the compound] results in decreased cell population proliferation, in Neuroglia, Cell Line, Tumor (PMID 10505046)
- [CYP2D6 polymorphism affects the susceptibility to the compound] which affects cell population proliferation, in Breast (PMID 23786776)
- dactolisib inhibits the reaction [EGF protein inhibits the reaction [[the compound co-treated with EGFR protein] results in decreased cell population proliferation]], in MCF-7 Cells (PMID 24758408)
- [Deoxyglucose co-treated with Oligomycins] promotes the reaction [the compound results in decreased cell population proliferation], in Mammary Glands, Human, Cell Line, Tumor (PMID 20225760)
- EGF protein inhibits the reaction [[the compound co-treated with EGFR protein] results in decreased cell population proliferation], in MCF-7 Cells (PMID 24758408)
- EGFR mutant form inhibits the reaction [EGF protein inhibits the reaction [[the compound co-treated with EGFR protein] results in decreased cell population proliferation]], in MCF-7 Cells (PMID 24758408)
- [ESR1 protein alternative form results in increased susceptibility to the compound] which results in decreased cell population proliferation, in Mammary Glands, Human, Cell Line, Tumor (PMID 20302909)
- FGF7 inhibits the reaction [the compound results in decreased cell population proliferation], in Breast, Cell Line, Tumor (PMID 18575591)
- FGF7 inhibits the reaction [the compound results in decreased cell population proliferation], in Keratinocytes, Cells, Cultured (PMID 18575591)
- FGFR2 affects the reaction [FGF7 inhibits the reaction [the compound results in decreased cell population proliferation]], in Breast, Cell Line, Tumor (PMID 18575591)
- FGFR2 affects the reaction [FGF7 inhibits the reaction [the compound results in decreased cell population proliferation]], in Keratinocytes, Cells, Cultured (PMID 18575591)
- IFNA2 protein promotes the reaction [the compound results in decreased cell population proliferation], in Mammary Glands, Human, Cell Line, Tumor (PMID 2386944)
- IGF1 protein promotes the reaction [the compound results in increased cell population proliferation], in Mammary Glands, Human, Cell Line, Tumor (PMID 8110496)
- [Lapatinib results in increased susceptibility to the compound] which results in decreased cell population proliferation, in Mammary Glands, Human, Cell Line, Tumor (PMID 15665275)
- Nitroprusside inhibits the reaction [the compound results in decreased cell population proliferation], in Mammary Glands, Human, Cell Line, Tumor (PMID 20225760)
- palbociclib promotes the reaction [the compound results in decreased cell population proliferation], in Breast, Cell Line, Tumor (PMID 19874578)
- Phenolsulfonphthalein promotes the reaction [the compound results in decreased cell population proliferation], in Mammary Glands, Human, Cell Line, Tumor (PMID 3458212)
- sodium arsenite inhibits the reaction [the compound inhibits the reaction [Estradiol results in increased cell population proliferation]], in MCF-7 Cells (PMID 30664189)
- the compound analog results in increased cell population proliferation, in Endometrium, Cell Line, Tumor (PMID 19549922)
- [the compound co-treated with AG 1879] results in decreased cell population proliferation, in Mammary Glands, Human, Cell Line, Tumor (PMID 17186241)
- [the compound co-treated with EGFR protein] results in decreased cell population proliferation, in MCF-7 Cells (PMID 24758408)
- [the compound co-treated with tipifarnib] results in decreased cell population proliferation, in Mammary Glands, Human, Cell Line, Tumor (PMID 17876043)
- the compound inhibits the reaction [Estradiol results in increased cell population proliferation], in Mammary Glands, Human, Cell Line, Tumor (PMID 18066117)
- the compound inhibits the reaction [Estradiol results in increased cell population proliferation], in MCF-7 Cells (PMID 17458902, 24213142, 30664189)
- the compound inhibits the reaction [Estradiol results in increased cell population proliferation], in Breast, Cells, Cultured (PMID 27163517)
- the compound inhibits the reaction [Estrogens results in increased cell population proliferation], in Mammary Glands, Human, Cell Line, Tumor (PMID 8110496)
- the compound inhibits the reaction [Glucose inhibits the reaction [[KCNMA1 protein binds to KCNMB1 protein] which results in decreased cell population proliferation]], in HEK293 Cells (PMID 21413024)
- the compound inhibits the reaction [Testosterone results in increased cell population proliferation], in Breast, Cell Line, Tumor (PMID 16263272)
- the compound promotes the reaction [palbociclib results in decreased cell population proliferation], in Breast, Cell Line, Tumor (PMID 19874578)
- the compound promotes the reaction [Plant Extracts results in decreased cell population proliferation], in Mammary Glands, Human, Cell Line, Tumor (PMID 18066117)
- the compound promotes the reaction [tipifarnib results in decreased cell population proliferation], in Mammary Glands, Human, Cell Line, Tumor (PMID 17876043)
- the compound results in decreased cell population proliferation, in Colon, Cell Line, Tumor (PMID 12894523)
- the compound results in decreased cell population proliferation, in Mammary Glands, Human, Cell Line, Tumor (PMID 12611458, 17186241, 17876043)
- the compound results in decreased cell population proliferation, in Breast, Cell Line, Tumor (PMID 18575591, 21513275, 9714066)
- the compound results in decreased cell population proliferation, in Neuroglia, Cell Line, Tumor (PMID 10505046)
- the compound results in decreased cell population proliferation, in Endothelial Cells, Cells, Cultured (PMID 11735166)
- the compound results in decreased cell population proliferation, in Urinary Bladder, Epithelial Cells, Cell Line, Tumor (PMID 17572228)
- the compound results in decreased cell population proliferation, in Keratinocytes, Cells, Cultured (PMID 18575591)
- the compound results in decreased cell population proliferation, in Prostate, Cell Line, Tumor (PMID 1661414, 21513275)
- the compound results in decreased cell population proliferation, in Fibroblasts, Cells, Cultured (PMID 1661414)
- the compound results in decreased cell population proliferation, in MCF-7 Cells (PMID 21513275, 24758408, 25301941)
- the compound results in decreased cell population proliferation, in Ovary, Cell Line, Tumor (PMID 21513275)
- the compound results in decreased cell population proliferation, in Breast, Cells, Cultured (PMID 27163517)
- [the compound results in decreased cell population proliferation] which results in decreased expression of MKI67 protein, in Breast, Cells, Cultured (PMID 27163517)
- the compound results in increased cell population proliferation, in Cervix Uteri, Cell Line, Tumor (PMID 1333883)
- the compound results in increased cell population proliferation, in Mammary Glands, Human, Cell Line, Tumor (PMID 18066117, 6542011, 8110496)
- the compound results in increased cell population proliferation, in Endometrium, Cell Line, Tumor (PMID 19549922)
- the compound results in increased cell population proliferation, in Ovary, Cell Line, Tumor (PMID 9888466)
- the compound results in increased cell population proliferation, in Jurkat Cells (PMID 9888466)
- the compound results in increased cell population proliferation, in MCF-7 Cells (PMID 22138011, 28763032)
- tipifarnib promotes the reaction [the compound results in decreased cell population proliferation], in Mammary Glands, Human, Cell Line, Tumor (PMID 17876043)
- bisphenol A affects the reaction [the compound results in decreased cellular metabolic process], in MCF-7 Cells (PMID 30467747)
- the compound affects cellular metabolic process, in Mammary Glands, Human, Cell Line, Tumor (PMID 30467747)
- the compound affects the reaction [Quercetin affects cellular metabolic process], in MCF-7 Cells (PMID 32530119)
- [the compound co-treated with Dronabinol] results in decreased cellular metabolic process, in Breast, Cell Line, Tumor (PMID 29940172)
- [the compound co-treated with Plant Extracts] results in decreased cellular metabolic process, in Breast, Cell Line, Tumor (PMID 29940172)
- [the compound co-treated with usnic acid] results in decreased cellular metabolic process, in Mammary Glands, Human, Cell Line (PMID 30980508)
- the compound inhibits the reaction [butylbenzyl phthalate results in increased cellular metabolic process], in Breast, Stem Cells, Cell Line, Transformed (PMID 22905168)
- the compound results in decreased cellular metabolic process, in MCF-7 Cells (PMID 15149724, 15196704, 30467747)
- the compound results in decreased cellular metabolic process, in Breast, Cell Line, Tumor (PMID 31576639)
- the compound results in decreased cellular metabolic process, in Foreskin, Fibroblasts, Cells, Cultured (PMID 31576639)
- the compound results in decreased cellular metabolic process, in Endometrium, Cell Line, Tumor (PMID 34463000)
- the compound results in decreased cellular metabolic process, in MCF-7 Cells, Spheroids, Cellular (PMID 39561883)
- usnic acid promotes the reaction [the compound results in decreased cellular metabolic process], in MCF-7 Cells (PMID 30980508)
- [the compound co-treated with naringenin] results in increased cellular response to DNA damage stimulus, in MCF-7 Cells (PMID 30153467)
- the compound results in increased cellular response to DNA damage stimulus, in MCF-7 Cells (PMID 30153467)
- [LCL161 results in increased cellular response to xenobiotic stimulus] which results in increased susceptibility to the compound, in MCF-7 Cells (PMID 32497533)
- [[LCL161 results in increased cellular response to xenobiotic stimulus] which results in increased susceptibility to the compound] which results in increased negative regulation of cell population proliferation, in MCF-7 Cells (PMID 32497533)
- the compound inhibits the reaction [[Mannitol deficiency results in increased chloride transmembrane transport] which results in increased cell volume homeostasis], in Nasopharynx, Cell Line, Tumor (PMID 22108225)
- the compound inhibits the reaction [[Mannitol deficiency results in increased chloride transmembrane transport] which results in increased cell volume homeostasis], in Nasopharynx, Epithelium, Cell Line, Transformed (PMID 22108225)
- the compound inhibits the reaction [[[Mannitol deficiency results in increased positive regulation of cell volume] which results in increased chloride transmembrane transport] which results in increased cell volume homeostasis], in Nasopharynx, Cell Line, Tumor (PMID 22108225)
- the compound inhibits the reaction [[[Mannitol deficiency results in increased positive regulation of cell volume] which results in increased chloride transmembrane transport] which results in increased cell volume homeostasis], in Nasopharynx, Epithelium, Cell Line, Transformed (PMID 22108225)
- the compound results in increased centrosome duplication, in HCT116 Cells (PMID 36384894)
- the compound results in increased centrosome duplication, in Colon, Cell Line (PMID 36384894)
- the compound inhibits the reaction [Mannitol deficiency results in increased chloride transmembrane transport], in Nasopharynx, Cell Line, Tumor (PMID 22108225)
- the compound inhibits the reaction [Mannitol deficiency results in increased chloride transmembrane transport], in Nasopharynx, Epithelium, Cell Line, Transformed (PMID 22108225)
- the compound inhibits the reaction [[Mannitol deficiency results in increased positive regulation of cell volume] which results in increased chloride transmembrane transport], in Nasopharynx, Cell Line, Tumor (PMID 22108225)
- the compound inhibits the reaction [[Mannitol deficiency results in increased positive regulation of cell volume] which results in increased chloride transmembrane transport], in Nasopharynx, Epithelium, Cell Line, Transformed (PMID 22108225)
- the compound results in decreased chloride transmembrane transport, in Nasopharynx, Cell Line, Tumor (PMID 21792908, 22108225)
- the compound results in decreased chloride transmembrane transport, in Nasopharynx, Epithelium, Cell Line, Transformed (PMID 22108225)
- bisphenol A inhibits the reaction [[the compound results in increased negative regulation of mitotic cell cycle] which results in increased G0 to G1 transition], in MCF-7 Cells (PMID 30467747)
- [[the compound co-treated with usnic acid] results in increased negative regulation of mitotic cell cycle] which results in increased G0 to G1 transition, in Mammary Glands, Human, Cell Line (PMID 30980508)
- the compound inhibits the reaction [[Quercetin results in increased negative regulation of mitotic cell cycle] which results in decreased G0 to G1 transition], in MCF-7 Cells (PMID 32530119)
- [the compound results in increased negative regulation of mitotic cell cycle] which results in increased G0 to G1 transition, in MCF-7 Cells (PMID 30467747, 30980508, 32530119)
- usnic acid promotes the reaction [[the compound results in increased negative regulation of mitotic cell cycle] which results in increased G0 to G1 transition], in MCF-7 Cells (PMID 30980508)
- bisphenol A inhibits the reaction [[the compound results in increased negative regulation of mitotic cell cycle] which results in decreased G2/M transition of mitotic cell cycle], in MCF-7 Cells (PMID 30467747)
- the compound affects the reaction [[Quercetin results in increased negative regulation of mitotic cell cycle] which results in decreased G2/M transition of mitotic cell cycle], in MCF-7 Cells (PMID 32530119)
- [the compound results in increased negative regulation of mitotic cell cycle] which results in decreased G2/M transition of mitotic cell cycle, in MCF-7 Cells (PMID 30467747, 32530119)
- the compound affects glucose import, in MCF-7 Cells (PMID 38779996)
- [the compound affects glucose import] which results in decreased import of 2-(N-(7-nitrobenz-2-oxa-1,3-diazol-4-yl)amino)-2-deoxyglucose, in MCF-7 Cells (PMID 38779996)
- the compound affects glutathione metabolic process, in MCF-7 Cells (PMID 32530119)
- [the compound affects glutathione metabolic process] which results in decreased abundance of Glutathione, in MCF-7 Cells (PMID 32530119)
- [the compound co-treated with Quercetin] affects glutathione metabolic process, in MCF-7 Cells (PMID 32530119)
- [[the compound co-treated with Quercetin] affects glutathione metabolic process] which affects the abundance of Glutathione, in MCF-7 Cells (PMID 32530119)
- the compound results in increased glutathione transferase activity, in MCF-7 Cells (PMID 38779996)
- Estradiol inhibits the reaction [the compound results in decreased glycolytic process], in Mammary Glands, Human, Cell Line, Tumor (PMID 1525059)
- the compound results in decreased glycolytic process, in Mammary Glands, Human, Cell Line, Tumor (PMID 1525059)
- the compound results in increased intracellular estrogen receptor signaling pathway, in MCF-7 Cells (PMID 36513145)
- the compound results in increased lactate dehydrogenase activity, in MCF-7 Cells, Extracellular Fluid (PMID 38779996)
- the compound results in increased lipid biosynthetic process, in Hepatocytes, Cell Line, Tumor (PMID 27089845)
- Cholecalciferol inhibits the reaction [the compound promotes the reaction [Oleic Acid results in increased lipid droplet formation]], in Hep G2 Cells (PMID 38191086)
- the compound promotes the reaction [Oleic Acid results in increased lipid droplet formation], in Hep G2 Cells (PMID 38191086)
- the compound results in increased lipid oxidation, in MCF-7 Cells (PMID 38779996)
- [the compound results in increased lipid oxidation] which results in increased abundance of Malondialdehyde, in MCF-7 Cells (PMID 38779996)
- the compound results in decreased low-density lipoprotein particle clearance, in Macrophages, Cell Line (PMID 27358406)
- [the compound results in decreased low-density lipoprotein particle clearance] which results in decreased uptake of malondialdehyde-low density lipoprotein, human, in Macrophages, Cell Line (PMID 27358406)
- the compound results in increased MAPK cascade, in Ovary, Cell Line, Tumor (PMID 14645110)
- the compound results in increased membrane lipid catabolic process, in Mammary Glands, Human, Cell Line, Tumor, Mitochondria (PMID 17283165)

Compound: Tamoxifen (MeSH D013629)
